Relations of Homo sapiens CYP3A51P in Comparative Toxicogenomics Database, through Pathway Commons

CYP3A51P controls consumption of tacrolimus hydrate [PMID 15729180].